Regulon: pcaR regulon
Organism: Corynebacterium glutamicum ATCC 13032
Source: CoryneRegNet 7
Regulator gene: cg2624

Repressed targets (12):
Operon starting at cg2631
  - pcaI (cg2628): predicted, PMID 17183485
  - pcaB1 (cg2629): predicted, PMID 17183485
  - pcaG (cg2630): predicted, PMID 17183485
  - pcaH (cg2631): site gttcgccccgcgaac, predicted, PMID 17183485
Operon starting at cg1226
  - benK3 (cg1225): predicted, PMID 17183485
  - pobB (cg1226): site gttcgcaaggcgaac, predicted, PMID 17183485
Operon starting at cg2623
  - scoB (cg2622): experimental, PMID 17183485
  - scoA (cg2623): site gttcgcattgcgaac, experimental, PMID 17183485
Operon starting at cg2624
  - pcaF (cg2625): experimental, PMID 17183485
  - pcaL (cg2626): experimental, PMID 17183485
  - cg2627: experimental, PMID 17183485
  - pcaR (cg2624): site gttcgcaatgcgaac, predicted
